Disease: Viral gastroenteritis
KEGG disease H01430
Category: Viral infectious disease

Viral gastroenteritis is an infection of the stomach and intestines caused by a variety of viruses. Rotavirus, enteric adenovirus, calicivirus, and astrovirus typically cause diarrhea in infants and young children, whereas the Norwalk group of viruses (and occasionally calicivirus and astrovirus) produces explosive epidemics of gastroenteritis associated with contaminated water and foods, in adults as well as school-age children. No effective treatments have been developed for viral gastroenteritis. Current efforts are targeted at the development of suitable vaccines and the implementation of infection control measures.

Pathogens
* Rotavirus A
* Human rotavirus B
* Rotavirus C
* Enteric adenovirus
* Norwalk virus
* Norwalk-like virus
* Calicivirus
* Astrovirus

Classification
* Human diseases in ICD-11 classification > 01 Certain infectious or parasitic diseases > Gastroenteritis or colitis of infectious origin > Viral intestinal infections > 1A2Z  Viral intestinal infections, unspecified
* Genome-based classification of infectious diseases > Viral infections > Infections caused by viruses

Cross-references
* ICD-11: 1A2Z
* ICD-10: A08
* MeSH: D005759

References
* Clark B and McKendrick M. A review of viral gastroenteritis. Curr Opin Infect Dis 17:461-9 (2004) doi:10.1097/00001432-200410000-00011
* Blacklow NR and Greenberg HB. Viral gastroenteritis. N Engl J Med 325:252-64 (1991) PMID:1647494
